xiaoluowan
Rattus norvegicus, Comparative Toxicogenomics Database, MeSH C000716307

Interactions in context:
- xiaoluowan inhibits the reaction [Propylthiouracil results in increased phosphorylation of AKT1 protein] (PMID 35101570)
- xiaoluowan inhibits the reaction [Propylthiouracil results in increased expression of BCL2 protein] (PMID 35101570)
- xiaoluowan inhibits the reaction [Propylthiouracil results in increased expression of HRAS protein] (PMID 35101570)
- xiaoluowan inhibits the reaction [Propylthiouracil results in increased expression of PIK3CA protein] (PMID 35101570)
- xiaoluowan inhibits the reaction [Propylthiouracil results in increased expression of VEGFA protein] (PMID 35101570)

Effects on cell and tissue processes:
- xiaoluowan inhibits the reaction [Propylthiouracil results in increased negative regulation of thyroid hormone generation], in Serum (PMID 35101570)
- xiaoluowan inhibits the reaction [Propylthiouracil results in increased positive regulation of thyroid-stimulating hormone secretion], in Serum (PMID 35101570)
